# 15-Membered ring macrolide antibiotic
KEGG drug group DG01875

## Class
* Antibacterial
* DG01551  Macrolide antibiotic

## Members
* Azithromycin
* D07486  Azithromycin (INN)
* D02134  Azithromycin hydrate (JP19)  <JP/US>
* D06390  Azithromycin (USP)  <US>
* D06258  Tulathromycin (JAN/USAN/INN)
* D06598  Gamithromycin (USAN/INN)
